A KEGG ortholog group

Functional classification
* KEGG Orthology (KO) > Brite Hierarchies > Protein families: signaling and cellular processes > Transporters
* KEGG Orthology (KO) > Brite Hierarchies > Protein families: signaling and cellular processes > Secretion system
* Transporters > Other transporters > Pores ion channels
* Secretion system > Type V secretion system > Autotransporter-1 (AT-1) family

The ortholog described above: outer membrane lipase/esterase
KEGG ortholog K12686
Symbol: apeE, estA, lip-1

Genes in model organisms
* Pseudomonas aeruginosa PAO1: estA

Cross-references
* COG: COG3240
* GO: 0004091
* TC: 1.B.12.8

References
* Wilhelm S et al. A novel lipolytic enzyme located in the outer membrane of Pseudomonas aeruginosa. J Bacteriol 181:6977-86 (1999) PMID:10559163 [Pseudomonas]
* Carinato ME et al. The apeE gene of Salmonella typhimurium encodes an outer membrane esterase not present in Escherichia coli. J Bacteriol 180:3517-21 (1998) PMID:9657991 [Salmonella]
* Wang H and Dowds BC. Phase variation in Xenorhabdus luminescens: cloning and sequencing of the lipase gene and analysis of its expression in primary and secondary phases of the bacterium. J Bacteriol 175:1665-73 (1993) PMID:8449874 [Photorhabdus]
* Henderson IR et al. Type V protein secretion pathway: the autotransporter story. Microbiol Mol Biol Rev 68:692-744 (2004) doi:10.1128/MMBR.68.4.692-744.2004
